A KEGG ortholog group

## Pathways
Efferocytosis (map04148)
Insulin resistance (map04931)

## Functional classification
KEGG Orthology (KO) > Brite Hierarchies > Protein families: genetic information processing > Transcription factors
KEGG Orthology (KO) > Brite Hierarchies > Protein families: signaling and cellular processes > Nuclear receptors
Transcription factors > Eukaryotic type > Zinc finger > Cys4 thyroid hormone receptor-like
Nuclear receptors > 1. Thyroid hormone like > 1H. Liver X receptor like receptor

The ortholog described above: liver X receptor beta
KEGG ortholog K08535
Symbol: NR1H2, LXRB

## Genes in model organisms
Homo sapiens (human): NR1H2
Mus musculus (house mouse): Nr1h2
Rattus norvegicus (rat): Nr1h2

## References
Shinar DM et al. NER, a new member of the gene family encoding the human steroid hormone nuclear receptor. Gene 147:273-6 (1994) PMID:7926814
